SARS-CoV-2-Induced Gut Microbiome Dysbiosis: Implications for Colorectal Cancer
SARS-CoV-2-Induced Gut Microbiome Dysbiosis: Implications for Colorectal Cancer. Mark C. Howell, et al. Cancers (Basel). 2021 Jun;13(11):2676. PMC8198029, F1

SARS-CoV-2 Infection: Implications for CRC. (A) Ingenuity Pathway Analysis (IPA)-generated network map showing known connections among butyrate, IL-18, IL-22, and CRC in IPA. (B) Simplified schematic of (A), showing gut dysbiosis caused by a decrease in butyrate-producing bacteria and a subsequent lack of IL-22 production, which allows bacterial metabolites to enter the circulatory system leading to an increase in inflammatory markers, thus increasing colitis-associated colon cancer.

Possible Homo sapiens genes, matched automatically to the figure's text: IL18, KRAS, IFNG, MSH6, TBX21, MIF, NOTCH1, ETS1, IL22, ERBB2, AKT1, CD274, EZH2, TCF3, PSMD10, ADIPOQ, RPS6KA3, NDRG1, ZEB1, EREG, CDX2, LGALS3, EPCAM, EGF, BTG3-AS1, RBPJ, NRG1, CDX1, PTGES, PIK3CA, GJA1, RUVBL1, TGFA, FOXC2, MAPK15, NANOG, APC, ATF3, KDM3A, KDM1A, RPTOR, COPS6, AKT2, THBS1, ICMT, PIK3CB, FGF18, MIR17HG, RARG, IGFBP2, PLAUR, DCC, AREG
